3,6-Dihydronicotinic acid (cpd16470) in ModelSEED biochemistry

formula C6H6NO2, charge -1, mass 124.0; SMILES O=C([O-])C1=CCC=NC1; InChIKey JITCDRVJVQGRRF-UHFFFAOYSA-M

Synonyms: 3,6-dihydronicotinate

KEGG C16671; MetaCyc CPD-14074

Formed in:
- 3,6-Dihydropyridine => 3,6-Dihydronicotinic acid (rxn15921)
- NADPH + H+ + Niacin <=> NADP + 3,6-Dihydronicotinic acid (rxn23348)
Consumed in:
- 3,6-Dihydronicotinic acid => 2 H+ + Niacin (rxn12076)
- 2 H+ + 3,6-Dihydronicotinic acid => CO2 + 1,2-dihydropyrimidine (rxn23349)